2-Oxo acid (cpd11625) in ModelSEED biochemistry

formula C2O3R, charge -1, mass 73.0; SMILES *C(=O)C(=O)[O-]

Synonyms: 2-Oxo carboxylate; 2-Oxocarboxylate; 2-Oxocarboxylic acid; a alpha keto acid; an aromatic oxo-acid; aromatic 2-oxomonocarboxylate

KEGG C00161; MetaCyc 2-Oxo-Acids; ChEBI 73309

Formed in:
- H2O + NAD + alpha-Amino acid <=> NADH + NH3 + H+ + 2-Oxo acid (rxn05778, EC 1.4.1.1, 1.4.1.10)
- H2O + NADP + alpha-Amino acid <=> NADPH + NH3 + H+ + 2-Oxo acid (rxn05779, EC 1.4.1.1, 1.4.1.10)
- H2O + NAD + L-Amino acid <=> NADH + NH3 + H+ + 2-Oxo acid (rxn05948, EC 1.4.1.5)
- H2O + O2 + L-Amino acid <=> NH3 + H2O2 + 2-Oxo acid (rxn05949, EC 1.4.3.2)
- H2O + NAD + 2-Oxoaldehyde <=> NADH + 2 H+ + 2-Oxo acid (rxn05975, EC 1.2.1.23)
- H2O + NADP + 2-Oxoaldehyde <=> NADPH + 2 H+ + 2-Oxo acid (rxn05976, EC 1.2.1.49)
- H2O + O2 + D-Amino acid <=> NH3 + H2O2 + 2-Oxo acid (rxn05978, EC 1.4.3.3)
- O2 + (S)-2-Hydroxyacid <=> H2O2 + H+ + 2-Oxo acid (rxn05979, EC 1.1.3.15)
- H2O + alpha-Amino acid + A <=> NH3 + AH2 + 2-Oxo acid (rxn05980, EC 1.4.99.1)
- Pyruvate + D-Amino acid <=> D-Alanine + 2-Oxo acid (rxn05982, EC 2.6.1.21)
- H2O + O2 + alpha-Amino acid <=> NH3 + H2O2 + 2-Oxo acid (rxn07053, EC 1.4.3.1, 1.4.3.11)
- alpha-Amino acid <=> NH3 + 2-Oxo acid (rxn07054, EC 4.3.1.17, 4.3.1.18)
- A + (2R)-Hydroxy-carboxylate <=> AH2 + 2-Oxo acid (rxn07188, EC 1.1.99.30)
- H2O + A + D-Amino acid <=> NH3 + AH2 + 2-Oxo acid (rxn07196, EC 1.4.99.1)
- Amino acid + Aliphatic oxo acid <=> 2-Oxo acid + Homoamino acid (rxn14037, EC 2.6.1.-)
- L-Amino acid + 10-Methylthio-2-decanoic acid <=> 2-Oxo acid + Hexahomomethionine (rxn14055, EC 2.6.1.-)
- L-Amino acid + 2-Oxo-5-methylthiopentanoic acid <=> 2-Oxo acid + Homomethionine (rxn14118, EC 2.6.1.-)
- L-Amino acid + 8-Methylthio-2-octanoic acid <=> 2-Oxo acid + Tetrahomomethionine (rxn14125, EC 2.6.1.-)
- L-Amino acid + 2-Oxo-7-methylthioheptanoic acid <=> 2-Oxo acid + Trihomomethionine (rxn14175, EC 2.6.1.-)
- L-Amino acid + 9-Methylthio-2-nonanoic acid <=> 2-Oxo acid + Pentahomomethionine (rxn14290, EC 2.6.1.-)
- L-Amino acid + 2-Oxo-6-methylthiohexanoic acid <=> 2-Oxo acid + Dihomomethionine (rxn14384, EC 2.6.1.-)
- H2O + D-Amino acid + C15602 <=> NH3 + 2-Oxo acid + p-Hydroquinone (rxn16335, EC 1.4.5.1)
- A + (R)-2-Hydroxyacid <=> AH2 + 2-Oxo acid (rxn39793)
- NAD + (S)-2-Hydroxyacid <=> NADH + 2 H+ + 2-Oxo acid (rxn40066)
- NAD + (R)-2-Hydroxyacid <=> NADH + 2 H+ + 2-Oxo acid (rxn40085, EC 1.1.1.345)
- L-Amino acid + 2-Oxo-4-phenylbutyric acid <=> 2-Oxo acid + L-Homophenylalanine (rxn40287)
- NADP + (R)-2-Hydroxyacid <=> NADPH + 2 H+ + 2-Oxo acid (rxn40304)
- (R)-2-Hydroxyacid + C15602 <=> 2-Oxo acid + p-Hydroquinone (rxn40373, EC 1.1.5.10)
- L-Amino-Acids + (S)-3-acetyloctanal <=> H2O + H+ + 2-Oxo acid + 2-methyl-3-pentyl-4,5-dihydro-3H-pyrrole (rxn41676)
- (R)-2-Hydroxyacid + ETR-Quinones <=> H+ + 2-Oxo acid + ETR-Quinols (rxn48157, EC 1.1.5.10)
- alpha-Amino acid + 4-(4-hydroxyphenyl)-2-oxobutanoate <=> 2-Oxo acid + L-Homotyrosine (rxn48453)
- Glyoxalate + L-Amino acid <=> Glycine + 2-Oxo acid (rxn48652)
- 2-Oxoglutarate + L-Amino acid <=> L-Glutamate + 2-Oxo acid (rxn49148)
- Amino acid + 2-Oxo acid <=> Amino acid + 2-Oxo acid (rxn60734)
Consumed in:
- H+ + 2-Oxo acid <=> CO2 + RCHO (rxn05882, EC 4.1.1.1)
- L-Alanine + 2-Oxo acid <=> Pyruvate + L-Amino acid (rxn05951, EC 2.6.1.12)
- L-Glutamate + 2-Oxo acid <=> 2-Oxoglutarate + alpha-Amino acid (rxn05977)
- Ornithine + 2-Oxo acid <=> L-Glutamate5-semialdehyde + L-Amino acid (rxn05981, EC 2.6.1.13)
- L-Asparagine + 2-Oxo acid <=> 2-Oxosuccinamate + Amino acid (rxn05983, EC 2.6.1.14)
- L-Asparagine + 2-Oxo acid <=> 2-Oxosuccinamate + L-Amino acid (rxn05984, EC 2.6.1.14)
- D-Ornithine + 2-Oxo acid <=> 2-Oxo-5-aminovalerate + D-Amino acid (rxn06168, EC 2.6.1.21)
- D-Arginine + 2-Oxo acid <=> 2-Oxo-5-guanidinopentanoate + D-Amino acid (rxn06281, EC 2.6.1.21)
- 5-Hydroxykynurenine + 2-Oxo acid <=> 4-(2-Amino-5-hydroxyphenyl)-2,4-dioxobutanoate + Amino acid (rxn11632, EC 2.6.1.-)
- D-Lysine + 2-Oxo acid <=> 2-Oxo-6-aminocaproate + D-Amino acid (rxn11968, EC 2.6.1.21)
- L-Aspartate + 2-Oxo acid <=> Oxaloacetate + alpha-Amino acid (rxn14151, EC 2.6.1.-)
- H2O + Acetyl-CoA + 2-Oxo acid <=> CoA + H+ + 2-Alkylmalic acid (rxn14351, EC 2.3.3.-)
- L-Methionine + 2-Oxo acid <=> 4-methylthio 2-oxobutyrate + L-Amino acid (rxn14382, EC 2.6.1.-, 2.6.1.88)
- ADP + 2-Oxo acid <=> CO2 + RCHO (rxn31648, EC 4.1.1.1)
- L-Phenylalanine + 2-Oxo acid <=> Phenylpyruvate + L-Amino acid (rxn40283)
- CoA + 2 Oxidizedferredoxin + 2-Oxo acid <=> CO2 + H+ + Acyl-CoA + 2 Reducedferredoxin (rxn40295, EC 1.2.7.11)